Smad3: innate immunity interactions
Curated in InnateDB. Organism: Mus musculus.

Irf4 physically associates with Smad3 (physical association). anti tag coimmunoprecipitation, epithelial cell, embryonic kidney cell line, PMID 23913959
Smad3 physically associates with Foxp3 enhancer (physical association; Foxp3 DNA). chromatin immunoprecipitation assay, T cell, spleen, PMID 22991461